biosintesis ubiquinona_? in Piscirickettsia salmonis
Subsystem of Fuentealb2016 - Genome-scale metabolic reconstruction (iPF215) of Piscirickettsia salmonis LF-89 (BioModels MODEL1610250000), a genome-scale metabolic model of Piscirickettsia salmonis. It holds 2 reactions.

- Farnesyldiphosphate + 3 Isopentenyldiphosphate -> 3 PPi (cpd00012_c0_c) + all-trans-Hexaprenyl diphosphate in the cytoplasm. Hexaprenyl-pyrophosphate-synthase (EC 2.5.1.83), no gene assigned.
- 2-Octaprenyl-6-methoxyphenol + O2 (cpd00007_c0_c) -> 2-Octaprenyl-6-methoxy-1,4-benzoquinone + H2O (cpd00001_c0_c) in the cytoplasm. 2-octaprenyl-6-methoxyphenol hydroxylase, no gene assigned.